Curated lipid reactions of one Homo sapiens enzyme (SwissLipids):

- glutathione + leukotriene A4 => leukotriene C4 [RHEA:17619]
- 1 (13S,14S)-epoxy-(4Z,7Z,9E,11E,16Z,19Z)-docosahexaenoate + 1 glutathione => 1 (13R)-S-glutathionyl-(14S)-hydroxy-(4Z,7Z,9E,11E,16Z,19Z)-docosahexaenoate [RHEA:53509]

Name of this entry: LTC4S (Leukotriene C4 synthase, Q16873), Homo sapiens.